MNXR169409: reaction in the MetaNetX namespace

Reaction: (+)-dehydrodiconiferyl acid (MNXM162510) + 2 a quinone (MNXM740099) + H2O (WATER) = (+)-dehydrodiconiferyl acid carboxylate (MNXM162511) + H(+) (MNXM1) + 2 a quinol (MNXM56807)
Mass and charge balanced.
Compounds:
- (+)-dehydrodiconiferyl acid (MNXM162510; chebi:131937), C20H19O7, charge -1, SMILES COC1=CC([C@H]2OC3=C(OC)C=C(/C=C/C(=O)[O-])C=C3[C@@H]2CO)=CC=C1O
- a quinone (MNXM740099; chebi:132124), C6O2*4, charge 0, SMILES [*]C1=C([*])C(=O)C([*])=C([*])C1=O
- H2O (WATER; mnx:WATER), H2O, charge 0, SMILES [H]O[H]
- (+)-dehydrodiconiferyl acid carboxylate (MNXM162511; chebi:131935), C20H16O8, charge -2, SMILES COC1=CC([C@H]2OC3=C(OC)C=C(/C=C/C(=O)[O-])C=C3[C@@H]2C(=O)[O-])=CC=C1O
- H(+) (MNXM1; mnx:PROTON), H, charge 1, SMILES [H+]
- a quinol (MNXM56807; chebi:24646), C6H2O2*4, charge 0, SMILES [*]C1=C([*])C(O)=C([*])C([*])=C1O

The same reaction in each source database:
- Rhea 49864: (+)-dehydrodiconiferyl acid + 2 a quinone + H2O = (+)-dehydrodiconiferyl acid carboxylate + 2 a quinol + H(+)
